Organisms with evidence: not recorded in this copy
Source: MetaCyc
The source copy stores no step order; order and directions below are inferred from shared metabolites.

Reaction steps:
1. oleate + S-adenosyl-L-methionine => 10-methylideneoctadecanoate + S-adenosyl-L-homocysteine + H+ (EC 2.1.1.-)
   enzyme: oleate methyltransferase (methylene-forming), gene not recorded
2. 10-methylideneoctadecanoate + NADPH + H+ => 10-methylstearate + NADP+ (EC 1.3.1.-)
   enzyme: 10-methylideneoctadecanoate reductase, gene not recorded

This is the pathway 10-methylstearate biosynthesis

Identifier: PWY-8172
Pathway class: Branched Fatty Acid Biosynthesis
Expected taxonomic range: Bacteria
